Reaction: UDP + oleanolate 3-beta-D-glucuronoside-(3,1)-galactoside-28-glucoside = UDP-alpha-D-glucose + oleanolate 3-beta-D-glucuronoside-(3,1)-galactoside
Mass and charge balanced.
Compounds:
- UDP (MNXM1102128; chebi:58223), C9H11N2O12P2, charge -3, SMILES O=C1C=CN([C@@H]2O[C@H](COP(=O)([O-])OP(=O)([O-])[O-])[C@@H](O)[C@H]2O)C(=O)N1
- oleanolate 3-beta-D-glucuronoside-(3,1)-galactoside-28-glucoside (MNXM1372530; seedM:cpd25692), C48H75O19, charge -1, SMILES CC1(C)CC[C@]2(C(=O)O[C@@H]3O[C@H](CO)[C@@H](O)[C@H](O)[C@H]3O)CC[C@]3(C)C(=CC[C@@H]4[C@@]5(C)CC[C@H](O[C@@H]6O[C@H](C(=O)[O-])[C@H](O)[C@H](O[C@@H]7O[C@H](CO)[C@H](O)[C@H](O)[C@H]7O)[C@H]6O)C(C)(C)[C@@H]5CC[C@]43C)[C@@H]2C1
- UDP-alpha-D-glucose (MNXM1364019; chebi:58885), C15H22N2O17P2, charge -2, SMILES O=C1C=CN([C@@H]2O[C@H](COP(=O)([O-])OP(=O)([O-])O[C@H]3O[C@H](CO)[C@@H](O)[C@H](O)[C@H]3O)[C@@H](O)[C@H]2O)C(=O)N1
- oleanolate 3-beta-D-glucuronoside-(3,1)-galactoside (MNXM8960; metacycM:CPD-9461), C42H64O14, charge -2, SMILES CC1(C)CC[C@]2(C(=O)[O-])CC[C@]3(C)C(=CC[C@@H]4[C@@]5(C)CC[C@H](O[C@@H]6O[C@H](C(=O)[O-])[C@@H](O)[C@H](O[C@@H]7O[C@H](CO)[C@H](O)[C@H](O)[C@H]7O)[C@H]6O)C(C)(C)[C@@H]5CC[C@]43C)[C@@H]2C1

The same reaction in each source database:
- ModelSEED: H+ + oleanolate 3-beta-D-glucuronoside-(3,1)-galactoside + UDP-GLUCOSE = UDP + oleanolate 3-beta-D-glucuronoside-(3,1)-galactoside-28-glucoside
- ModelSEED: UDP-glucose + H+ + oleanolate 3-beta-D-glucuronoside-(3,1)-galactoside = UDP + oleanolate 3-beta-D-glucuronoside-(3,1)-galactoside-28-glucoside

Names: RXN-9005.c; RXN-9005.c.metaexp.CPD-12575
EC numbers: 2.4.1.-
Source identifiers: ModelSEED rxn25293, ModelSEED rxn37388
MetaNetX MNXR197676
